MNXR127022: Glycerol-3-phosphate: acyl-coa acyltransferase (18:0)

Reaction: octadecanoyl-CoA (MNXM1104352) + sn-glycerol 3-phosphate (MNXM66) = CoA (MNXM727276) + 1-octadecanoyl-sn-glycero-3-phosphate (MNXM734212)
Mass and charge balanced.
Compounds:
- octadecanoyl-CoA (MNXM1104352; chebi:57394), C39H66N7O17P3S, charge -4, SMILES CCCCCCCCCCCCCCCCCC(=O)SCCNC(=O)CCNC(=O)[C@H](O)C(C)(C)COP(=O)([O-])OP(=O)([O-])OC[C@H]1O[C@@H](N2C=NC3=C2N=CN=C3N)[C@H](O)[C@@H]1OP(=O)([O-])[O-]
- sn-glycerol 3-phosphate (MNXM66; chebi:57597), C3H7O6P, charge -2, SMILES O=P([O-])([O-])OC[C@H](O)CO
- CoA (MNXM727276; chebi:57287), C21H32N7O16P3S, charge -4, SMILES CC(C)(COP(=O)([O-])OP(=O)([O-])OC[C@H]1O[C@@H](N2C=NC3=C2N=CN=C3N)[C@H](O)[C@@H]1OP(=O)([O-])[O-])[C@@H](O)C(=O)NCCC(=O)NCCS
- 1-octadecanoyl-sn-glycero-3-phosphate (MNXM734212; chebi:74565), C21H41O7P, charge -2, SMILES CCCCCCCCCCCCCCCCCC(=O)OC[C@@H](O)COP(=O)([O-])[O-]
EC numbers: 2.3.1.15 (glycerol-3-phosphate 1-O-acyltransferase)

The same reaction in each source database:
- BiGG G3PAT180_1 (Glycerol-3-phosphate: acyl-coa acyltransferase (18:0)): 1-octadecanoyl-sn-glycerol 3-phosphate + Coenzyme A = Glycerol 3-phosphate + Octadecanoyl-coa
- Rhea 37195: sn-glycerol 3-phosphate + octadecanoyl-CoA = 1-octadecanoyl-sn-glycero-3-phosphate + CoA
- ModelSEED rxn10204 (acyl-CoA:sn-glycerol-3-phosphate 1-O-acyltransferase; 3-glycerophosphate acyltransferase; ACP:sn-glycerol-3-phosphate acyltransferase; RXN-1381.c.metaexp.CPD0-2113_STEAROYL-COA; alpha-glycerophosphate acyltransferase; glycerol 3-phosphate acyltransferase; glycerol phosphate acyltransferase; glycerol phosphate transacylase; glycerol-3-phosphate O-acyltransferase; glycerophosphate acyltransferase; glycerophosphate transacylase; sn-glycerol 3-phosphate acyltransferase; sn-glycerol-3-phosphate acyltransferase; stearoyl-glycerol-3-phosphate O-acyltransferase): Glycerol-3-phosphate + strcoa = CoA + 1-octadecanoyl-sn-glycerol 3-phosphate
- ModelSEED rxn28238 (RXNQT-4383.m; 3-glycerophosphate acyltransferase; ACP:sn-glycerol-3-phosphate acyltransferase; acyl-CoA:sn-glycerol-3-phosphate 1-O-acyltransferase; alpha-glycerophosphate acyltransferase; glycerol 3-phosphate acyltransferase; glycerol phosphate acyltransferase; glycerol phosphate transacylase; glycerol-3-phosphate O-acyltransferase; glycerophosphate acyltransferase; glycerophosphate transacylase; sn-glycerol 3-phosphate acyltransferase; sn-glycerol-3-phosphate acyltransferase; stearoyl-glycerol-3-phosphate O-acyltransferase): Glycerol-3-phosphate + strcoa = CoA + 1-octadecanoyl-sn-glycerol 3-phosphate
- ModelSEED rxn28243 (RXNQT-4383.r; 3-glycerophosphate acyltransferase; ACP:sn-glycerol-3-phosphate acyltransferase; acyl-CoA:sn-glycerol-3-phosphate 1-O-acyltransferase; alpha-glycerophosphate acyltransferase; glycerol 3-phosphate acyltransferase; glycerol phosphate acyltransferase; glycerol phosphate transacylase; glycerol-3-phosphate O-acyltransferase; glycerophosphate acyltransferase; glycerophosphate transacylase; sn-glycerol 3-phosphate acyltransferase; sn-glycerol-3-phosphate acyltransferase; stearoyl-glycerol-3-phosphate O-acyltransferase): Glycerol-3-phosphate + strcoa = CoA + 1-octadecanoyl-sn-glycerol 3-phosphate
- ModelSEED rxn34958 (glycerol-3-phosphate: acyl-coa acyltransferase (18:0); R_G3PAT180): Glycerol-3-phosphate + octadecanoyl-CoA = CoA + 1-octadecanoyl-sn-glycerol 3-phosphate
- ModelSEED rxn37191 (acyl-CoA:sn-glycerol-3-phosphate 1-O-acyltransferase; 3-glycerophosphate acyltransferase; ACP:sn-glycerol-3-phosphate acyltransferase; RXN-1381.p.metaexp.CPD0-2113_STEAROYL-COA; alpha-glycerophosphate acyltransferase; glycerol 3-phosphate acyltransferase; glycerol phosphate acyltransferase; glycerol phosphate transacylase; glycerol-3-phosphate O-acyltransferase; glycerophosphate acyltransferase; glycerophosphate transacylase; sn-glycerol 3-phosphate acyltransferase; sn-glycerol-3-phosphate acyltransferase; stearoyl-glycerol-3-phosphate O-acyltransferase): Glycerol-3-phosphate + strcoa = CoA + 1-octadecanoyl-sn-glycerol 3-phosphate
- ModelSEED rxn37762 (RXN-1381.d.araexp.CPD0-2113_STEAROYL-COA; 3-glycerophosphate acyltransferase; ACP:sn-glycerol-3-phosphate acyltransferase; acyl-CoA:sn-glycerol-3-phosphate 1-O-acyltransferase; alpha-glycerophosphate acyltransferase; glycerol 3-phosphate acyltransferase; glycerol phosphate acyltransferase; glycerol phosphate transacylase; glycerol-3-phosphate O-acyltransferase; glycerophosphate acyltransferase; glycerophosphate transacylase; sn-glycerol 3-phosphate acyltransferase; sn-glycerol-3-phosphate acyltransferase; stearoyl-glycerol-3-phosphate O-acyltransferase): Glycerol-3-phosphate + strcoa = CoA + 1-octadecanoyl-sn-glycerol 3-phosphate
- ModelSEED rxn37765 (RXNQT-4383.v; 3-glycerophosphate acyltransferase; ACP:sn-glycerol-3-phosphate acyltransferase; acyl-CoA:sn-glycerol-3-phosphate 1-O-acyltransferase; alpha-glycerophosphate acyltransferase; glycerol 3-phosphate acyltransferase; glycerol phosphate acyltransferase; glycerol phosphate transacylase; glycerol-3-phosphate O-acyltransferase; glycerophosphate acyltransferase; glycerophosphate transacylase; sn-glycerol 3-phosphate acyltransferase; sn-glycerol-3-phosphate acyltransferase; stearoyl-glycerol-3-phosphate O-acyltransferase): Glycerol-3-phosphate + strcoa = CoA + 1-octadecanoyl-sn-glycerol 3-phosphate
- VMH r1187: Stearoyl-CoA (n-C18:0CoA) + Glycerol 3-phosphate => Coenzyme A + 1-Octadecanoyl-Sn-Glycero-3-Phosphate
